Reaction catalysed:
- spermine + O2 + H2O = 3-aminopropanal + spermidine + H2O2
Rhea reactions: spermine + O2 + H2O = 3-aminopropanal + spermidine + H2O2 (RHEA:25804); norspermine + O2 + H2O = norspermidine + 3-aminopropanal + H2O2 (RHEA:25816)
Cofactors recorded on its proteins: FAD (4), Cu cation (1), Zn(2+) (1), L-topaquinone residue (1), Mn(2+) (1)
Pathways recorded on its proteins:
- Amine and polyamine degradation; spermine degradation (4)
- Amine and polyamine degradation (1)
- Amine and polyamine degradation; spermidine degradation (1)

Swiss-Prot proteins (5 in 4 organisms):
- Arabidopsis thaliana (Mouse-ear cress): PAO1 (Q9FNA2), PAO4 (Q8H191)
- Heliotropium indicum (Indian heliotrope): HSO (A0A8T9EMC0)
- Homo sapiens (Human): SMOX (Q9NWM0)
- Mus musculus (Mouse): Smox (Q99K82)

This is EC 1.5.3.16, spermine oxidase.
Other names: SMO
Class: Oxidoreductases (EC 1.-.-.-) > Acting on the CH-NH group of donors (EC 1.5.-.-) > With oxygen as acceptor (EC 1.5.3.-)
Comments:
- The enzyme from Arabidopsis thaliana (AtPAO1) oxidizes norspermine to norspermidine with high efficiency.
- The mammalian enzyme, encoded by the SMOX gene, is a cytosolic enzyme that catalyzes the oxidation of spermine at the exo (three-carbon) side of the tertiary amine.
- No activity with spermidine.
- Weak activity with N(1)-acetylspermine.
- Differs in specificity from EC 1.5.3.13, EC 1.5.3.14, EC 1.5.3.15 and EC 1.5.3.17.
- Formerly EC 1.5.3.11, EC 1.5.3.n1, EC 1.5.3.n2, EC 1.5.3.n3 and EC 1.5.3.n5.
